MNXR197711: inositol 3-alpha-galactosyltransferase

Reaction: UDP + galactinol + H(+) = UDP-alpha-D-galactose + myo-inositol
Mass and charge balanced.
Compounds:
- UDP (MNXM1102128; chebi:58223), C9H11N2O12P2, charge -3, SMILES O=C1C=CN([C@@H]2O[C@H](COP(=O)([O-])OP(=O)([O-])[O-])[C@@H](O)[C@H]2O)C(=O)N1
- galactinol (MNXM1371207; metacycM:CPD-458), C12H22O11, charge 0, SMILES OC[C@H]1O[C@H](O[C@H]2[C@H](O)[C@H](O)[C@H](O)[C@@H](O)[C@@H]2O)[C@H](O)[C@@H](O)[C@H]1O
- H(+) (MNXM1; mnx:PROTON), H, charge 1, SMILES [H+]
- UDP-alpha-D-galactose (MNXM1104754; chebi:66914), C15H22N2O17P2, charge -2, SMILES O=C1C=CN([C@@H]2O[C@H](COP(=O)([O-])OP(=O)([O-])O[C@H]3O[C@H](CO)[C@H](O)[C@H](O)[C@H]3O)[C@@H](O)[C@H]2O)C(=O)N1
- myo-inositol (MNXM1105941; chebi:17268), C6H12O6, charge 0, SMILES O[C@H]1[C@H](O)[C@@H](O)[C@H](O)[C@@H](O)[C@H]1O
EC numbers: 2.4.1.123 (inositol 3-alpha-galactosyltransferase)

The same reaction in each source database:
- MetaCyc 2.4.1.123-RXN: UDP-alpha-D-galactose + myo-inositol => H+ + galactinol + UDP
